spon2b (ZFIN:ZDB-GENE-990415-161)
GO-CAM causal activity model. Organism: Danio rerio.

Other statements:
- spon2b (located in extracellular matrix) [PMID 9441663]